L-homocysteine biosynthesis in Paraburkholderia xenovorans (strain LB400)

Class: Amino-acid biosynthesis

Sub-pathway: L-homocysteine from S-adenosyl-L-homocysteine
Step 1 of 1: Adenosylhomocysteinase, gene ahcY (Bxeno_A4215), UniProt Q13T36, EC 3.13.2.1
  S-adenosyl-L-homocysteine + H2O = L-homocysteine + adenosine [RHEA:21708]
  Cofactors: NAD(+)
  Location: Cytoplasm
  Function: May play a key role in the regulation of the intracellular concentration of adenosylhomocysteine.
  Evidence for the pathway: by sequence model
